Pathway: L-isoleucine biosynthesis
Organism: Streptococcus thermophilus

Class: Amino-acid biosynthesis

Sub-pathway: L-isoleucine from 2-oxobutanoate
Step 2 of 4: Ketol-acid reductoisomerase (NADP(+)), gene ilvC, UniProt Q9F0I7, EC 1.1.1.86
  (2R)-2,3-dihydroxy-3-methylbutanoate + NADP(+) = (2S)-2-acetolactate + NADPH + H(+) [RHEA:22068]
  (2R,3R)-2,3-dihydroxy-3-methylpentanoate + NADP(+) = (S)-2-ethyl-2-hydroxy-3-oxobutanoate + NADPH + H(+) [RHEA:13493]
  Cofactors: Mg(2+)
  Function: Involved in the biosynthesis of branched-chain amino acids (BCAA). Catalyzes an alkyl-migration followed by a ketol-acid reduction of (S)-2-acetolactate (S2AL) to yield (R)-2,3-dihydroxy-isovalerate. In the isomerase reaction, S2AL is rearranged via a Mg-dependent methyl migration to produce 3-hydroxy-3-methyl-2-ketobutyrate (HMKB). In the reductase reaction, this 2-ketoacid undergoes a metal-dependent reduction by NADPH to yield (R)-2,3-dihydroxy-isovalerate.
  Evidence for the pathway: by sequence model
